A mathematical model


Species
- RPS27: symbol species_0; initial 0; GeneID 6232. No E. coli homologue
- RPS5: symbol species_1; initial 0; GeneID 6193. E. coli S7
- RPL37A: symbol species_2; initial 0; GeneID 6168
- RPS6KB1: symbol species_3; initial 0; GeneID 6198
- RPS25: symbol species_4; initial 0; GeneID 6230. No E. coli homologue
- RPS4X: symbol species_5; initial 0; GeneID 6191. No E. coli homologue
- RPL23A: symbol species_6; initial 0; GeneID 6147. E. coli L23
- MRPL19: symbol species_7; initial 0; GeneID 9801. E. coli L19
- RPL8: symbol species_8; initial 0; GeneID 6132. E. coli L2
- RPLP1: symbol species_9; initial 0; GeneID 6176. E. coli L7/L12
- RPL9: symbol species_10; initial 0; GeneID 6133. E. coli L6
- RPL31: symbol species_11; initial 0; GeneID 6160
- RPSA: symbol species_12; initial 0; GeneID 3921. E. coli S2
- RPS24: symbol species_13; initial 0; GeneID 6229. Also known as L33e. No E. coli homologue.
- c6783: symbol species_14; initial 0
- RPS26: symbol species_15; initial 0; GeneID 6231. No E. coli homologue
- RPL26: symbol species_16; initial 0; GeneID 6154. E. coli L24
- RPL29: symbol species_17; initial 0; GeneID 6159
- RPS11: symbol species_18; initial 0; GeneID 6205. E. coli S17
- RPL19: symbol species_19; initial 0; GeneID 6143
- RPS15A: symbol species_20; initial 0; GeneID 6210. E. coli S8
- RPS6KA3: symbol species_21; initial 0; GeneID 6197
- RPL21: symbol species_22; initial 0; GeneID 6144
- RPS7: symbol species_23; initial 0; GeneID 6201. No E. coli homologue
- Small (40S) Subunit: symbol species_24; initial 0
- RPL22: symbol species_25; initial 0; GeneID 6146
- RPL28: symbol species_26; initial 0; GeneID 6158
- RPL23: symbol species_27; initial 0; GeneID 9349. E. coli L14
- RPS29: symbol species_28; initial 0; GeneID 6235. E. coli S14
- RPS6: symbol species_29; initial 0; GeneID 6194. No E. coli homologue
- RPS21: symbol species_30; initial 0; GeneID 6227. No E. coli homologue
- RPS8: symbol species_31; initial 0; GeneID 6202. No E. coli homologue
- RPLP2: symbol species_32; initial 0; GeneID 6181. E. coli L7/L12
- RPL7A: symbol species_33; initial 0; GeneID 6130
- RPS2: symbol species_34; initial 0; GeneID 6187. E. coli S5
- RPS13: symbol species_35; initial 0; GeneID 6207. E. coli S15
- RPS6KB2: symbol species_36; initial 0; GeneID 6199
- RPL10: symbol species_37; initial 0; GeneID 6134
- RPL10A: symbol species_38; initial 0; GeneID 4736. E. coli L1
- RPL12: symbol species_39; initial 0; GeneID 6136. Also known as L16e. E. coli L11.
- RPL35A: symbol species_40; initial 0; GeneID 6165
- RPS27A: symbol species_41; initial 0; GeneID 6233. No E. coli homologue
- RPS3: symbol species_42; initial 0; GeneID 6188. E. coli S3
- RPL13: symbol species_43; initial 0; GeneID 6137
- FAU: symbol species_44; initial 0; GeneID 2197. No E. coli homologue
- UBA52: symbol species_45; initial 0; GeneID 7311
- RPS12: symbol species_46; initial 0; GeneID 6206. No E. coli homologue
- RPL36A: symbol species_47; initial 0; GeneID 6173
- RPS14: symbol species_48; initial 0; GeneID 6208. E. coli S11
- f820f: symbol species_49; initial 0
- RPL35: symbol species_50; initial 0; GeneID 11224. E. coli L29
- RPS17: symbol species_51; initial 0; GeneID 6218. No E. coli homologue
- RPS9: symbol species_52; initial 0; GeneID 6203. E. coli S4
- RPL24: symbol species_53; initial 0; GeneID 6152
- RPS28: symbol species_54; initial 0; GeneID 6234. No E. coli homologue
- RPL4: symbol species_55; initial 0; GeneID 6124. also known as L1e. No E. coli homologue
- RPS16: symbol species_56; initial 0; GeneID 6217. E. coli S9
- RPS6KA6: symbol species_57; initial 0; GeneID 27330
- RPS10: symbol species_58; initial 0; GeneID 6204. No E. coli homologue
- RPL7: symbol species_59; initial 0; GeneID 6129. E. coli L30
- RPL13A: symbol species_60; initial 0; GeneID 23521. E. coli L13
- RPL11: symbol species_61; initial 0; GeneID 6135. E. coli L5
- RPL27A: symbol species_62; initial 0; GeneID 6157. E. coli L15
- RPL37: symbol species_63; initial 0; GeneID 6167
- RPS18: symbol species_64; initial 0; GeneID 6222. E. coli S13
- RPS4Y1: symbol species_65; initial 0; GeneID 6192. No E. coli homologue
- RPS6KA1: symbol species_66; initial 0; GeneID 6195
- RPL30: symbol species_67; initial 0; GeneID 6156. Also known as L25e.
- RPL32: symbol species_68; initial 0; GeneID 6161. Also known as S22e.
- RPLP0: symbol species_69; initial 0; GeneID 6175. E. coli L10.
- RPS19: symbol species_70; initial 0; GeneID 6223. No E. coli homologue
- Large (60S) Subunit: symbol species_71; initial 0
- RPL18: symbol species_72; initial 0; GeneID 6141
- RPL3L: symbol species_73; initial 0; GeneID 6123
- RPS23: symbol species_74; initial 0; GeneID 6228. E. coli S12
- RPL5: symbol species_75; initial 0; GeneID 6125. E. coli L18
- RPL27: symbol species_76; initial 0; GeneID 6155
- RPS20: symbol species_77; initial 0; GeneID 6224. E. coli S10
- RPL18A: symbol species_78; initial 0; GeneID 6142
- RPL14: symbol species_79; initial 0; GeneID 9045
- RPL36: symbol species_80; initial 0; GeneID 25873
- RPL41: symbol species_81; initial 0; GeneID 6171
- RPL15: symbol species_82; initial 0; GeneID 6138
- RPS3A: symbol species_83; initial 0; GeneID 6189. No E. coli homologue
- RPL17: symbol species_84; initial 0; GeneID 6139. E. coli L22
- RPL6: symbol species_85; initial 0; GeneID 6128
- RPL38: symbol species_86; initial 0; GeneID 6169
- RPS6KA2: symbol species_87; initial 0; GeneID 6196
- RPL34: symbol species_88; initial 0; GeneID 6164
- RPS15: symbol species_89; initial 0; GeneID 6209. E. coli S19
- RPL39: symbol species_90; initial 0; GeneID 6170
- RPL3: symbol species_91; initial 0; GeneID 6122. E. coli L3

Reactions
1. b86bd (biochemical reaction): RPS6KA2 => RPS6

This is Cytoplasmic ribosomal proteins (SBML model, repository wikipathways/sr24-curation).

Publication: PMID 11875025

Molecular Function The contents of this pathway represents the ribosomal proteins involved in translation.
Proteins on this pathway have targeted assays available via the [https://assays.cancer.gov/available_assays?wp_id=WP477 CPTAC Assay Portal]